Pathway figure: Molecular Pathology of Odontogenic Tumors: Expanding the Spectrum of MAPK Pathway Driven Tumors
Paper: The Molecular Pathology of Odontogenic Tumors: Expanding the Spectrum of MAPK Pathway Driven Tumors. Letícia Martins Guimarães, et al. Front Oral Health. 2021;2:740788. PMC8757814, F1

Caption: Canonical mitogen-activated protein kinases/extracellular signal-regulated kinases (MAPK/ERK) signaling pathway under normal circumstances and in the presence of activating mutations. (A) Canonical RAS-RAF-MEK-ERK cascade and its normal activation by external signals (e.g., FGF and EGF growth factors) binding to receptor tyrosine kinases [e.g., fibroblast growth factor receptor (FGFR) and epidermal growth factor receptor (EGFR)]. This interaction triggers signaling through RAS-GTP, RAF, MEK, and ERK culminating with the action of phosphorylated ERK in its substrates and the regulation of cellular biological functions. In the absence of external stimulus, active RAS-GTP switches to its inactive form RAS-GDP by hydrolysis due to GAPs action. (B) In the presence of BRAF p.V600E mutation, BRAF constitutively activates MAPK/ERK signaling even in the absence of growth factors and dimerization with RAS, sustaining MAPK/ERK signaling. (C) Activating mutations in RAS genes (KRAS, NRAS, and HRAS) lead to unbalance between inactive and active RAS forms toward the active state (RAS-GTP) either by reducing GTP hydrolysis or by increasing the rate of GTP loading. This mechanism constitutively activates MAPK/ERK signaling even without external stimulus, sustaining its signals.
